RSC8 (SGD:S000001933)
Organism: Saccharomyces cerevisiae S288C
Type: Gene Ontology causal activity model

Annotated activities:
- RSC8 has DNA binding [direct assay: PMID 16461455]
- RSC8 acts in nucleosome disassembly [direct assay: PMID 16492771]
- RSC8 acts in transcription elongation by RNA polymerase II [direct assay: PMID 17081996]
- RSC8 acts in double-strand break repair via nonhomologous end joining [mutant phenotype: PMID 15870268]
- RSC8 has zinc ion binding [automatically integrated combinatorial: PMID 30358795]
Other statements:
- RSC8 (located in nucleus) [high throughput direct assay: PMID 11914276]
- RSC8 (part of RSC-type complex) [direct assay: PMID 12183366]